clgR regulon
Corynebacterium glutamicum ATCC 13032, Abasy Atlas

Regulator gene: cg2152

Activated targets (8):
- cg2873, prolyl oligopeptidase: strong evidence
- cg0892, hypothetical protein: strong evidence
- clpP2 (cg2645), ATP-dependent Clp protease proteolytic subunit: strong evidence
- clpP1 (cg2644), ATP-dependent Clp protease proteolytic subunit: strong evidence
- cg0297, hypothetical protein: strong evidence
- recR (cg0298), recombination protein RecR: strong evidence
- clpC (cg2963), ATP-dependent protease: strong evidence
- cg2126: strong evidence
